Possible Homo sapiens genes, matched automatically to the figure's text: COP1, BET1, CDC42, FAR1

Caption: Signaling pathway inferred from a gene regulatory network. This figure depicts a bow tie inferred from membrane-bound proteins and TFs that were predicted to be active in a gene regulatory network []. The proteins in the bottom are the TFs, the proteins at the top are the membrane-bound proteins and the remaining proteins constitute the inferred signaling pathway. Different modules of this pathway are associated with different biological processes, where the core module is associated with exocytosis – a process through which cells direct secretory vesicles out of the cell.
Paper: BowTieBuilder: modeling signal transduction pathways. Jochen Supper, et al. BMC Syst Biol. 2009;3:67-67. PMC2712453, Figure 7
Pathway figure: Signaling pathway inferred from a gene regulatory network
